PI4K2A (Homo sapiens): relations recorded in NCI Pathway Interaction Database
Pathway Commons derived these pairs by rule from the database's reactions. Any PMIDs belong to those reactions, and may not test the pair.

PI4K2A catalyses a step that precedes the step catalysed by PIP5K1B [PMID 164238, 1850246, 1851250, 2174884, 7852364, 8042983 and 26 more]; PIP5K1C [PMID 164238, 1850246, 1851250, 2174884, 7852364, 8042983 and 26 more].